Organism: Mus musculus

Ligands in cell-cell communication lists:
- Nrg2 (Pro-neuregulin-2, membrane-bound isoform): listed by CellChatDB v2, LIANA mouse consensus; NRG signalling; secreted signaling; KEGG: mmu04012
- Nrg1 (Pro-neuregulin-1, membrane-bound isoform): listed by CellChatDB v2; NRG signalling; secreted signaling; KEGG: mmu04012

Receptor: Erbb2+Erbb3